volinanserin
organism not stated, Comparative Toxicogenomics Database, MeSH C079049

Interactions in context:
- volinanserin binds to and results in decreased activity of HTR2A protein (PMID 10188965, 11259563, 11751031)
